26-hydroxylanosterol (cpd39574) in ModelSEED biochemistry

formula C30H50O2, charge 0; SMILES C/C(=C\CC[C@@H](C)[C@H]1CC[C@@]2(C)C3=C(CC[C@]12C)[C@@]1(C)CC[C@H](O)C(C)(C)[C@@H]1CC3)CO; InChIKey DLYSUCFWWJEGFQ-AZIDVCJLSA-N

Synonyms: (24E)-lanosta-8,24-diene-3beta,26-diol

ChEBI 178023

Formed in:
- O2 + Lanosterol + reduced [NADPH--hemoprotein reductase] <=> H2O + H+ + 26-hydroxylanosterol + oxidized [NADPH--hemoprotein reductase] (rxn56582)
Consumed in:
- O2 + 26-hydroxylanosterol + reduced [NADPH--hemoprotein reductase] <=> 2 H2O + H+ + 26-oxolanosterol + oxidized [NADPH--hemoprotein reductase] (rxn56583)